N-hydroxy-4-acetylaminobiphenyl
organism not stated, Comparative Toxicogenomics Database, MeSH C001365

N-hydroxy-4-acetylaminobiphenyl results in decreased activity of protein:
- AOX1 (PMID 3741414)
